Automatic matches of the figure's words to Homo sapiens gene names (unchecked): SRC, CSK, RAC1, CDC42, RHOA, CRKL

Caption: Schematic overview of the integrin signaling. (A) Signaling pathways downstream of FAK and Src controlling actin cytoskeletal rearrangement and FAs. Integrin activation induces recruitment and stimulation of FAK and Src, which target RhoA or Rac1 and Cdc42 GTPases, thereby controlling cell migration and elongation via regulation of the actin cytoskeleton. The elongated cell morphology might also be caused by deregulated FAs. (B) Detailed mechanism of CagL-induced integrin signaling leading to cell elongation and reorganization of the actin cytoskeleton. FAK and Src are activated via integrin-CagL (L) interaction leading to the injection of the pathogenic factor CagA. CagA is initially phosphorylated by Src, which then interacts with Shp-2 and Csk to inactivate FAK and Src at later time points. Inactivation of Src leads to the dephosphorylation of ezrin, vinculin and cortactin, while CagA tyrosine phosphorylation is maintained by activated Abl kinases. These processes contribute to the deregulation of FA disassembly leading to host cell elongation. In parallel, FAK and Src control the actin cytoskeleton via the CrkII/DOCK180/Rac1/WAVE/Arp2/3 pathway, which affects cell migration. This pathway is controlled by Abl kinases, paxillin or p130Cas. Red arrowheads:H. pylori-associated signaling pathways; black arrowheads: FAK- and Src-associated signaling pathways.
Paper: Targeting focal adhesions:Helicobacter pylori-host communication in cell migration. Sabine Schneider, et al. Cell Commun Signal. 2008;6:2-2. PMC2517590, F2
Pathway figure: Schematic overview of the integrin signaling
